# MFS transporter, SP family, solute carrier family 2 (facilitated glucose transporter), member 3
KEGG ortholog K08142
Symbol: SLC2A3, GLUT3

Functional classification
  KEGG Orthology (KO) > Brite Hierarchies > Protein families: signaling and cellular processes > Transporters
  Transporters > Solute carrier family (SLC) > SLC2: Facilitative GLUT transporter
  Transporters > Major facilitator superfamily (MFS) > Sugar transporters > Sugar porter (SP) family

Genes in model organisms
  Homo sapiens (human): SLC2A14, SLC2A3
  Mus musculus (house mouse): Slc2a3
  Drosophila melanogaster (fruit fly): sut2, sut3, sut1
  Rattus norvegicus (rat): Slc2a3
  Danio rerio (zebrafish): slc2a3b, slc2a3a

Cross-references
  GO: 0005355
  TC: 2.A.1.1.12

References
  Zhao FQ and Keating AF. Functional properties and genomics of glucose transporters. Curr Genomics 8:113-28 (2007) doi:10.2174/138920207780368187
  Wood IS and Trayhurn P. Glucose transporters (GLUT and SGLT): expanded families of sugar transport proteins. Br J Nutr 89:3-9 (2003) doi:10.1079/BJN2002763
